Pathway: 3-deoxy-D-manno-octulosonate biosynthesis
Organism: Rickettsia bellii (strain RML369-C)

Class: Carbohydrate biosynthesis

Sub-pathway: 3-deoxy-D-manno-octulosonate from D-ribulose 5-phosphate
Step 2 of 3: 2-dehydro-3-deoxyphosphooctonate aldolase, gene kdsA (RBE_1345), UniProt Q1RGT8, EC 2.5.1.55
  D-arabinose 5-phosphate + phosphoenolpyruvate + H2O = 3-deoxy-alpha-D-manno-2-octulosonate-8-phosphate + phosphate [RHEA:14053]
  Location: Cytoplasm
  Evidence for the pathway: by sequence model
